L-threonate 3-dehydrogenase
Rhea reaction RHEA:23376

Enzyme classification: EC 1.1.1.129, L-threonate 3-dehydrogenase
Equation: L-threonate + NAD(+) = 3-dehydro-D-erythronate + NADH + H(+)
Left side:
- L-threonate: CHEBI:57561; formula C4H7O5, charge -1; SMILES O=C([O-])[C@H](O)[C@@H](O)CO
- NAD(+) [NAD(1−)]: CHEBI:57540; formula C21H26N7O14P2, charge -1; SMILES NC(=O)c1ccc[n+]([C@@H]2O[C@H](COP(=O)([O-])OP(=O)([O-])OC[C@H]3O[C@@H](n4cnc5c(N)ncnc54)[C@H](O)[C@@H]3O)[C@@H](O)[C@H]2O)c1
Right side:
- 3-dehydro-D-erythronate [(R)-2,4-dihydroxy-3-oxobutanoate]: CHEBI:57958; formula C4H5O5, charge -1; SMILES O=C([O-])[C@H](O)C(=O)CO
- NADH [NADH(2−)]: CHEBI:57945; formula C21H27N7O14P2, charge -2; SMILES NC(=O)C1=CN([C@@H]2O[C@H](COP(=O)([O-])OP(=O)([O-])OC[C@H]3O[C@@H](n4cnc5c(N)ncnc54)[C@H](O)[C@@H]3O)[C@@H](O)[C@H]2O)C=CC1
- H(+) [hydron]: CHEBI:15378; formula H, charge 1; SMILES [H+]
Reaction SMILES (left to right): O=C([O-])[C@H](O)[C@@H](O)CO.NC(=O)C1=CC=C[N+]([C@@H]2O[C@H](COP(=O)([O-])OP(=O)([O-])OC[C@H]3O[C@@H](N4C=NC5=C4N=CN=C5N)[C@H](O)[C@@H]3O)[C@@H](O)[C@H]2O)=C1>>O=C([O-])[C@H](O)C(=O)CO.NC(=O)C1=CN([C@@H]2O[C@H](COP(=O)([O-])OP(=O)([O-])OC[C@H]3O[C@@H](N4C=NC5=C4N=CN=C5N)[C@H](O)[C@@H]3O)[C@@H](O)[C@H]2O)C=CC1.[H+]
Status: approved, chemically balanced.
Gene Ontology function: GO:0050036 L-threonate 3-dehydrogenase activity
Cross-references: MetaCyc L-THREONATE-3-DEHYDROGENASE-RXN; KEGG R03733

Literature: PMID:14154441, PMID:27402745
